ENTREP1 (family with sequence similarity 189, member A2)
Signalling relations curated in SPIKE. Organism: Homo sapiens.

- Interacts with: BAG3 (IP) [PMID 16189514]; SFN (IP) [PMID 16189514]